Automatic matches of the figure's words to Homo sapiens gene names (unchecked): AKT1, UBTF, AKT3, RPS6KB1, RPS6KB2, NOP53, MTOR, AKT2

Caption: PICT-1 overexpression induces autophagy-related inhibition of cell growth and cell death, which is implicated in the nucleolar localization of PICT-1, inhibition of rRNA transcription, and inactivation of the ATK/Mtor/p70S6K signal pathway.
Paper: PICT-1 triggers a pro-death autophagy through inhibiting rRNA transcription and AKT/mTOR/p70S6K signaling pathway. Hongbo Chen, et al. Oncotarget. 2016 Nov 29;7(48):78747-78763. PMC5346674, F9
Pathway figure: PICT-1 triggers a pro-death autophagy through inhibiting rRNA transcription and AKT/mTOR/p70S6K signaling pathway
